# Gba2, glucosidase beta 2 (Mus musculus)

Lipid-related gene in the LIPID MAPS Proteome Database (LMP006556). Gene ID 230101. UniProt Q69ZF3.

Synonyms: F630034E04
Map Location: 4 B1 4
EC Number: 3.2.1.45
Catalytic Activity: D-glucosyl-N-acylsphingosine + H(2)O = D- glucose + N-acylsphingosine. {ECO:0000269 PubMed:23250757}.
Disruption Phenotype: Mice have a normal bile acid metabolism but males exhibit impaired fertility due to glucosylceramides accumulation. {ECO:0000269 PubMed:17080196}.
Enzyme Regulation: Enzymatic activity is dependent on membrane association and requires the presence of lipids. {ECO:0000269 PubMed:23250757}.
Function: Non-lysosomal glucosylceramidase that catalyzes the conversion of glucosylceramide (GlcCer) to free glucose and ceramide. Involved in sphingomyelin generation and prevention of glycolipid accumulation. May also catalyze the hydrolysis of bile acid 3-O-glucosides, however, the relevance of such activity is unclear in vivo. Plays a role in central nevous system development (By similarity). Required for proper formation of motor neuron axons (By similarity). {ECO:0000250}.
Similarity: Belongs to the non-lysosomal glucosylceramidase family. {ECO:0000305}.
Subcellular Location: Endoplasmic reticulum membrane {ECO:0000269 PubMed:23250757}; Peripheral membrane protein {ECO:0000269 PubMed:23250757}; Cytoplasmic side {ECO:0000269 PubMed:23250757}. Golgi apparatus membrane {ECO:0000269 PubMed:23250757}; Peripheral membrane protein {ECO:0000269 PubMed:23250757}; Cytoplasmic side {ECO:0000269 PubMed:23250757}. Note=Not localized to lipid rafts. {ECO:0000250}.
Tissue Specificity: Widely expressed at low level. Highly expressed in testis and brain. {ECO:0000269 PubMed:17080196, ECO:0000269 PubMed:23250757}.
KEGG pathways: Metabolic pathways; Other glycan degradation; Sphingolipid metabolism
Reactome pathways: Glycosphingolipid metabolism
GO function: beta-glucosidase activity (ISS); glucosylceramidase activity (IEA)
GO process: central nervous system neuron development (ISS); glucosylceramide catabolic process (IEA)
GO component: endoplasmic reticulum (IEA); Golgi apparatus (IEA); integral component of membrane (IEA)
Domains: Beta-glucosidase, GBA2 type; Beta-glucosidase, GBA2 type, N-terminal; Glucosylceramidase; Six-hairpin glycosidase-like